Organism: Penicillium roqueforti (strain FM164)

Member: Highly reducing polyketide synthase anuA, gene anuA, UniProt W6QDA2, EC 2.3.1.-
  Cofactors: pantetheine 4'-phosphate
  Function: Highly reducing polyketide synthase; part of the gene cluster that mediates the biosynthesis of annullatin D, an alkylated aromatic polyketide with a fused dihydrobenzofuran lactone ring system that exhibits potent agonistic activities toward the cannabinoid receptors (PubMed:35939524). The annullatin backbone 2-hydroxymethyl-3-pentylphenol is assembled from one acetyl-CoA starter unit and 5 malonyl-CoA elongation units by cooperation of the highly reducing polyketide synthase anuA, the short-chain dehydrogenase anuB and the oxidoreductase anuC, before being hydroxylated at the C-5 alkyl chain by the cytochrome P450 monooxygenase anuE to form (8S)-annullatin E. The prenyltransferase anuH subsequently installs one isoprenyl group at the benzene ring to form (8S)-annullatin J. Enzymatic or nonenzymatic dihydro-benzofuran ring formation between the prenyl and the phenolic hydroxyl groups in (8S)-annullatin J results in two diastereomers (2S,9S)-annullatin H and compound 12. The intermediate (2S,9S)-annullatin H is then converted to (2S,9S)-annullatin D by the FAD-linked oxidoreductase anuG-catalyzed five-member lactone ring formation. The isomer 12 acts as a substrate for the short-chain dehydrogenase anuF and is oxidized to (2R)-annullatin F, which is subsequently acetylated by an acetyltransferase leading to (2R)-annullatin G formation. The remaining enzymes identified within the cluster, anuD, anuI and anuJ, seem not to be involved in annullatin biosynthesis (Probable).
  Evidence for the pathway: curator inference (PMID:35939524)
Member: Short-chain dehydrogenase anuB, gene anuB, UniProt W6QEJ5, EC 1.1.1.-
  Function: Highly reducing polyketide synthase; part of the gene cluster that mediates the biosynthesis of annullatin D, an alkylated aromatic polyketide with a fused dihydrobenzofuran lactone ring system that exhibits potent agonistic activities toward the cannabinoid receptors (PubMed:35939524). The annullatin backbone 2-hydroxymethyl-3-pentylphenol is assembled from one acetyl-CoA starter unit and 5 malonyl-CoA elongation units by cooperation of the highly reducing polyketide synthase anuA, the short-chain dehydrogenase anuB and the oxidoreductase anuC, before being hydroxylated at the C-5 alkyl chain by the cytochrome P450 monooxygenase anuE to form (8S)-annullatin E. The prenyltransferase anuH subsequently installs one isoprenyl group at the benzene ring to form (8S)-annullatin J. Enzymatic or nonenzymatic dihydro-benzofuran ring formation between the prenyl and the phenolic hydroxyl groups in (8S)-annullatin J results in two diastereomers (2S,9S)-annullatin H and compound 12. The intermediate (2S,9S)-annullatin H is then converted to (2S,9S)-annullatin D by the FAD-linked oxidoreductase anuG-catalyzed five-member lactone ring formation. The isomer 12 acts as a substrate for the short-chain dehydrogenase anuF and is oxidized to (2R)-annullatin F, which is subsequently acetylated by an acetyltransferase leading to (2R)-annullatin G formation. The remaining enzymes identified within the cluster, anuD, anuI and anuJ, seem not to be involved in annullatin biosynthesis (Probable).
  Evidence for the pathway: curator inference (PMID:35939524)
Member: Oxidoreductase anuC, gene anuC, UniProt W6QY25, EC 1.-.-.-
  Function: Highly reducing polyketide synthase; part of the gene cluster that mediates the biosynthesis of annullatin D, an alkylated aromatic polyketide with a fused dihydrobenzofuran lactone ring system that exhibits potent agonistic activities toward the cannabinoid receptors (PubMed:35939524). The annullatin backbone 2-hydroxymethyl-3-pentylphenol is assembled from one acetyl-CoA starter unit and 5 malonyl-CoA elongation units by cooperation of the highly reducing polyketide synthase anuA, the short-chain dehydrogenase anuB and the oxidoreductase anuC, before being hydroxylated at the C-5 alkyl chain by the cytochrome P450 monooxygenase anuE to form (8S)-annullatin E. The prenyltransferase anuH subsequently installs one isoprenyl group at the benzene ring to form (8S)-annullatin J. Enzymatic or nonenzymatic dihydro-benzofuran ring formation between the prenyl and the phenolic hydroxyl groups in (8S)-annullatin J results in two diastereomers (2S,9S)-annullatin H and compound 12. The intermediate (2S,9S)-annullatin H is then converted to (2S,9S)-annullatin D by the FAD-linked oxidoreductase anuG-catalyzed five-member lactone ring formation. The isomer 12 acts as a substrate for the short-chain dehydrogenase anuF and is oxidized to (2R)-annullatin F, which is subsequently acetylated by an acetyltransferase leading to (2R)-annullatin G formation. The remaining enzymes identified within the cluster, anuD, anuI and anuJ, seem not to be involved in annullatin biosynthesis (Probable).
  Evidence for the pathway: curator inference (PMID:35939524)
Member: Cytochrome P450 monooxygenase anuE, gene anuE, UniProt W6QJR1, EC 1.-.-.-
  2-hydroxymethyl-3-pentylphenol + reduced [NADPH--hemoprotein reductase] + O2 => (8S)-annullatin E + oxidized [NADPH--hemoprotein reductase] + H2O + H(+) [RHEA:76419] PMID:35939524
  Cofactors: heme
  Evidence for the pathway: experimental (PMID:35939524)
Member: FAD-linked oxidoreductase anuG, gene anuG, UniProt W6QEK0, EC 1.-.-.-
  (2S,9S)-annullatin H + 2 A => (2S,9S)-annullatin D + 2 AH2 [RHEA:76435] PMID:35939524
  Cofactors: FAD
  Function: Cytochrome P450 monooxygenase; part of the gene cluster that mediates the biosynthesis of annullatin D, an alkylated aromatic polyketide with a fused dihydrobenzofuran lactone ring system that exhibits potent agonistic activities toward the cannabinoid receptors (PubMed:35939524). Within the pathway, anuG is responsible for the five-member lactone ring formation in (2S, 9S)-annullatin D via oxidative lactonization between the two hydroxyl groups (PubMed:35939524). The annullatin backbone 2-hydroxymethyl-3-pentylphenol is assembled from one acetyl-CoA starter unit and 5 malonyl-CoA elongation units by cooperation of the highly reducing polyketide synthase anuA, the short-chain dehydrogenase anuB and the oxidoreductase anuC, before being hydroxylated at the C-5 alkyl chain by the cytochrome P450 monooxygenase anuE to form (8S)-annullatin E. The prenyltransferase anuH subsequently installs one isoprenyl group at the benzene ring to form (8S)-annullatin J. Enzymatic or nonenzymatic dihydro-benzofuran ring formation between the prenyl and the phenolic hydroxyl groups in (8S)-annullatin J results in two diastereomers (2S,9S)-annullatin H and compound 12. The intermediate (2S,9S)-annullatin H is then converted to (2S,9S)-annullatin D by the FAD-linked oxidoreductase anuG-catalyzed five-member lactone ring formation. The isomer 12 acts as a substrate for the short-chain dehydrogenase anuF and is oxidized to (2R)-annullatin F, which is subsequently acetylated by an acetyltransferase leading to (2R)-annullatin G formation. The remaining enzymes identified within the cluster, anuD, anuI and anuJ, seem not to be involved in annullatin biosynthesis (Probable).
  Evidence for the pathway: experimental (PMID:35939524)
Member: Prenyltransferase anuH, gene anuH, UniProt W6QY29, EC 2.5.1.-
  (8S)-annullatin E + dimethylallyl diphosphate => (8S)-annullatin J + diphosphate [RHEA:76423] PMID:35939524
  Evidence for the pathway: experimental (PMID:35939524)
Member: Highly reducing polyketide synthase rusA, gene rusA, UniProt W6QN79, EC 2.3.1.-
  Cofactors: pantetheine 4'-phosphate
  Function: Highly reducing polyketide synthase; part of the gene cluster that mediates the biosynthesis of the N-hydroxyethylisoindolinone derivatives roquesalins (PubMed:40029258). RusA catalyzes the first step of the pathway by condensing one acetyl-CoA starter unit and 5 malonyl-CoA elongation units and releases stachysalicyloid D in association with the short-chain dehydrogenase rusB, the oxidoreductase rusC and the short-chain dehydrogenase rusD (PubMed:40029258). The biosynthesis begins with the roquesalin backbone assembly by the cooperation of the highly reducing polyketide synthase rusA, the short-chain dehydrogenase rusB, the oxidoreductase rusC and the short-chain dehydrogenase rusD and released as stachysalicyloid D. Stachysalicyloid D can be reduced to stachysalicyloid B by an unknown enzyme and the FAD-linked oxidoreductase rusE oxidizes stachysalicyloid B back to stachysalicyloid D to ensure the oxidation state of the backbone for further reactions. After the oxidation at C-8 by the membrane-bound cytochrome P450 monooxygenase rusF, the widely distributed ethanolamine in the cell membrane can be loaded onto the alkyl salicylaldehyde scaffold to form an isoindole intermediate. Hydroxylation at C-10 catalyzed by the FAD-linked oxidoreductase rusG completes the biosynthesis of major pathway product roquesalin B (PubMed:40029258).
  Evidence for the pathway: experimental (PMID:40029258)
Member: Short-chain dehydrogenase/reductase rusB, gene rusB, UniProt W6QKQ9, EC 1.1.1.-
  Function: Short-chain dehydrogenase/reductase; part of the gene cluster that mediates the biosynthesis of the N-hydroxyethylisoindolinone derivatives roquesalins (PubMed:40029258). Within the pathway, the short-chain dehydrogenases rusB and rusD, and the oxidoreductase rusC assist the highly reducing polyketide synthase rusA to assemble stachysalicyloid D from one acetyl-CoA starter unit and 5 malonyl-CoA elongation units (PubMed:40029258). The biosynthesis begins with the roquesalin backbone assembly by the cooperation of the highly reducing polyketide synthase rusA, the short-chain dehydrogenase rusB, the oxidoreductase rusC and the short-chain dehydrogenase rusD and released as stachysalicyloid D. Stachysalicyloid D can be reduced to stachysalicyloid B by an unknown enzyme and the FAD-linked oxidoreductase rusE oxidizes stachysalicyloid B back to stachysalicyloid D to ensure the oxidation state of the backbone for further reactions. After the oxidation at C-8 by the membrane-bound cytochrome P450 monooxygenase rusF, the widely distributed ethanolamine in the cell membrane can be loaded onto the alkyl salicylaldehyde scaffold to form an isoindole intermediate. Hydroxylation at C-10 catalyzed by the FAD-linked oxidoreductase rusG completes the biosynthesis of major pathway product roquesalin B (PubMed:40029258).
  Evidence for the pathway: experimental (PMID:40029258)
Member: Cupin-domain-containing oxidoreductase rusC, gene rusC, UniProt W6R6H4, EC 1.-.-.-
  Function: Cupin-domain-containing oxidoreductase; part of the gene cluster that mediates the biosynthesis of the N-hydroxyethylisoindolinone derivatives roquesalins (PubMed:40029258). Within the pathway, the short-chain dehydrogenases rusB and rusD, and the oxidoreductase rusC assist the highly reducing polyketide synthase rusA to assemble stachysalicyloid D from one acetyl-CoA starter unit and 5 malonyl-CoA elongation units (PubMed:40029258). The biosynthesis begins with the roquesalin backbone assembly by the cooperation of the highly reducing polyketide synthase rusA, the short-chain dehydrogenase rusB, the oxidoreductase rusC and the short-chain dehydrogenase rusD and released as stachysalicyloid D. Stachysalicyloid D can be reduced to stachysalicyloid B by an unknown enzyme and the FAD-linked oxidoreductase rusE oxidizes stachysalicyloid B back to stachysalicyloid D to ensure the oxidation state of the backbone for further reactions. After the oxidation at C-8 by the membrane-bound cytochrome P450 monooxygenase rusF, the widely distributed ethanolamine in the cell membrane can be loaded onto the alkyl salicylaldehyde scaffold to form an isoindole intermediate. Hydroxylation at C-10 catalyzed by the FAD-linked oxidoreductase rusG completes the biosynthesis of major pathway product roquesalin B (PubMed:40029258).
  Evidence for the pathway: experimental (PMID:40029258)
Member: Short-chain dehydrogenase/reductase rusD, gene rusD, UniProt W6R6H0, EC 1.1.1.-
  Function: Short-chain dehydrogenase/reductase; part of the gene cluster that mediates the biosynthesis of the N-hydroxyethylisoindolinone derivatives roquesalins (PubMed:40029258). Within the pathway, the short-chain dehydrogenases rusB and rusD, and the oxidoreductase rusC assist the highly reducing polyketide synthase rusA to assemble stachysalicyloid D from one acetyl-CoA starter unit and 5 malonyl-CoA elongation units (PubMed:40029258). The biosynthesis begins with the roquesalin backbone assembly by the cooperation of the highly reducing polyketide synthase rusA, the short-chain dehydrogenase rusB, the oxidoreductase rusC and the short-chain dehydrogenase rusD and released as stachysalicyloid D. Stachysalicyloid D can be reduced to stachysalicyloid B by an unknown enzyme and the FAD-linked oxidoreductase rusE oxidizes stachysalicyloid B back to stachysalicyloid D to ensure the oxidation state of the backbone for further reactions. After the oxidation at C-8 by the membrane-bound cytochrome P450 monooxygenase rusF, the widely distributed ethanolamine in the cell membrane can be loaded onto the alkyl salicylaldehyde scaffold to form an isoindole intermediate. Hydroxylation at C-10 catalyzed by the FAD-linked oxidoreductase rusG completes the biosynthesis of major pathway product roquesalin B (PubMed:40029258).
  Evidence for the pathway: experimental (PMID:40029258)
Member: FAD-linked oxidoreductase rusE, gene rusE, UniProt W6QN83, EC 1.-.-.-
  Cofactors: FAD
  Function: FAD-linked oxidoreductase; part of the gene cluster that mediates the biosynthesis of the N-hydroxyethylisoindolinone derivatives roquesalins (PubMed:40029258). Within the pathway, rusE oxidizes stachysalicyloid B back to stachysalicyloid D to ensure the oxidation state of the backbone for further reactions (PubMed:40029258). The biosynthesis begins with the roquesalin backbone assembly by the cooperation of the highly reducing polyketide synthase rusA, the short-chain dehydrogenase rusB, the oxidoreductase rusC and the short-chain dehydrogenase rusD and released as stachysalicyloid D. Stachysalicyloid D can be reduced to stachysalicyloid B by an unknown enzyme and the FAD-linked oxidoreductase rusE oxidizes stachysalicyloid B back to stachysalicyloid D to ensure the oxidation state of the backbone for further reactions. After the oxidation at C-8 by the membrane-bound cytochrome P450 monooxygenase rusF, the widely distributed ethanolamine in the cell membrane can be loaded onto the alkyl salicylaldehyde scaffold to form an isoindole intermediate. Hydroxylation at C-10 catalyzed by the FAD-linked oxidoreductase rusG completes the biosynthesis of major pathway product roquesalin B (PubMed:40029258).
  Evidence for the pathway: experimental (PMID:40029258)
Member: Cytochrome P450 monooxygenase rusF, gene rusF, UniProt W6R6G5, EC 1.-.-.-
  Cofactors: heme
  Location: Membrane; Single-pass membrane protein
  Function: Cytochrome P450 monooxygenase; part of the gene cluster that mediates the biosynthesis of the N-hydroxyethylisoindolinone derivatives roquesalins (PubMed:40029258). Within the pathway, rusF catalyzes the oxidation at C-8 of stachysalicyloid D which is necessary for ethanolamine to be loaded onto the alkyl salicylaldehyde scaffold to form an isoindole intermediate (PubMed:40029258). The biosynthesis begins with the roquesalin backbone assembly by the cooperation of the highly reducing polyketide synthase rusA, the short-chain dehydrogenase rusB, the oxidoreductase rusC and the short-chain dehydrogenase rusD and released as stachysalicyloid D. Stachysalicyloid D can be reduced to stachysalicyloid B by an unknown enzyme and the FAD-linked oxidoreductase rusE oxidizes stachysalicyloid B back to stachysalicyloid D to ensure the oxidation state of the backbone for further reactions. After the oxidation at C-8 by the membrane-bound cytochrome P450 monooxygenase rusF, the widely distributed ethanolamine in the cell membrane can be loaded onto the alkyl salicylaldehyde scaffold to form an isoindole intermediate. Hydroxylation at C-10 catalyzed by the FAD-linked oxidoreductase rusG completes the biosynthesis of major pathway product roquesalin B (PubMed:40029258).
  Evidence for the pathway: experimental (PMID:40029258)
Member: FAD-binding monooxygenase rusG, gene rusG, UniProt W6QTE8, EC 1.14.13.-
  Cofactors: FAD
  Function: FAD-binding monooxygenase; part of the gene cluster that mediates the biosynthesis of the N-hydroxyethylisoindolinone derivatives roquesalins (PubMed:40029258). Within the pathway, rusG catalyzes the last step via hydroxylation at C-10 of the isoindole intermediate to form roquesalin B (PubMed:40029258). The biosynthesis begins with the roquesalin backbone assembly by the cooperation of the highly reducing polyketide synthase rusA, the short-chain dehydrogenase rusB, the oxidoreductase rusC and the short-chain dehydrogenase rusD and released as stachysalicyloid D. Stachysalicyloid D can be reduced to stachysalicyloid B by an unknown enzyme and the FAD-linked oxidoreductase rusE oxidizes stachysalicyloid B back to stachysalicyloid D to ensure the oxidation state of the backbone for further reactions. After the oxidation at C-8 by the membrane-bound cytochrome P450 monooxygenase rusF, the widely distributed ethanolamine in the cell membrane can be loaded onto the alkyl salicylaldehyde scaffold to form an isoindole intermediate. Hydroxylation at C-10 catalyzed by the FAD-linked oxidoreductase rusG completes the biosynthesis of major pathway product roquesalin B (PubMed:40029258).
  Evidence for the pathway: experimental (PMID:40029258)

Pathway: Secondary metabolite biosynthesis in Penicillium roqueforti (strain FM164).
